Possible Homo sapiens genes, matched automatically to the figure's text: MAP1LC3A, CALCOCO2, ACTA1, GAL, C3

Caption: Model for the interaction of L. monocytogenes with the host autophagy machinery during macrophage infection. L. monocytogenes is targeted sequentially by distinct autophagic processes during its intracellular life cycle. () LLO triggers lipidation of LC3 on the Listeria-containing vacuole through a process independent of the ULK complex. () Bacteria that expressed ActA and PLCs interfere with autophagy and proliferate in the host cytosol. () During escape from the phagolysosomal pathway, L. monocytogenes might associate with a ruptured vacuole or membrane remnants, which are marked by galectins (Gal) and ubiquitin (Ub) chains, and recruit autophagy adaptors (e.g., p62 and NDP52). Once in the cytosol, L. monocytogenes can also directly associate with Ub and autophagy adaptors (e.g., p62). () Autophagy adaptors mediate the engulfment of bacteria through xenophagy, a process that requires the ULK complex. Not represented on this model is the possibility that L. monocytogene-containing autophagosomes are damaged by LLO and retargeted by the autophagy machinery.
Paper: Listeria monocytogenes triggers noncanonical autophagy upon phagocytosis, but avoids subsequent growth-restricting xenophagy. Gabriel Mitchell, et al. Proc Natl Acad Sci U S A. 2018 Jan 9;115(2):E210-E217. PMC5777066, F5
Pathway figure: Model for the interaction of L
